# Prkg2 (protein kinase, cGMP-dependent, type II)

Organism: Mus musculus
Source: PhosphoSitePlus kinase-substrate dataset
Notation: residue and position, then seven residues on each side, with modifiable residues in lower case

Substrates (3):
- Hcn2 (hyperpolarization-activated, cyclic nucleotide-gated K+ 2): S641 DRIGKKNsILLHKVQ (in vivo, human kinase)
- Myrf (myelin regulatory factor): S259 PSKKRKHsEsPPNTL (in vivo, human kinase)
- Prkg2 (protein kinase, cGMP-dependent, type II): S110 LDVHRKtsGLVsLHs (in vitro); T109 PLDVHRKtsGLVsLH (in vitro); S126 RGAKAGVsAEPTTRT (in vitro); S114 RKtsGLVsLHsRRGA (in vitro); S92 VIHVQGGsPLQAsPD (in vitro); S117 sGLVsLHsRRGAKAG (in vitro); S445 KEKVARFsSTSPFQN (in vitro)
